Regulon: glmS regulon
Organism: Staphylococcus epidermidis ATCC 12228
Source: RegPrecise 3
Regulator type: RNA regulatory element
Size: 1 genes in 1 operons
Method: comparative genomics reconstruction; positions are relative to the first gene's start codon
Biological process: Amino sugar metabolism
Effector: Glucosamine-6-phosphate
Regulator family: RF00234
Regulog: glmS - Staphylococcaceae

Regulated operons:
Operon glmS
  Element: ATTAATAATTAAAGC... at -387 (score 125)
  glmS (SE1751): Glucosamine--fructose-6-phosphate aminotransferase [isomerizing] (EC 2.6.1.16)
